ALDH4A1: innate immunity interactions
Curated in InnateDB. Organism: Homo sapiens.

- APP interacts with ALDH4A1 (physical association). protein array, PMID 21832049